Organism: Mus musculus

Ligands in cell-cell communication lists:
Adm2 (Protein ADM2): listed by NicheNet v1; predicted
Bdnf (Neurotrophic factor BDNF precursor form): listed by NicheNet v1; predicted
Il17f (Interleukin-17F): listed by NicheNet v1; predicted
Pkd1 (Polycystin-1): listed by NicheNet v1; predicted
Tgfb1 (Transforming growth factor beta-1 proprotein): listed by NicheNet v1; predicted

Receptor: Rho
Protein name: Rhodopsin